MNXR198424: reaction in the MetaNetX namespace

Reaction: pheomelanin = 7-[(2S)-2-amino-2-carboxylatoethyl]-5-hydroxy-2H-1,4-benzothiazine-3-carboxylate + 8-[(2S)-2-amino-2-carboxylatoethyl]-5-hydroxy-2H-1,4-benzothiazine-3-carboxylate
Not balanced or not checked.
Compounds:
- pheomelanin (MNXM1370169; seedM:cpd23381), C35H23N6O12S3*5, charge -2, SMILES [*]C1=C(CC([NH3+])C(=O)[O-])C([*])=C2SC=NC2=C1O.[*]C1=C(O)C2=C(SC(C3=C(O)C4=C(SC([*])C(C(=O)[O-])=N4)C4=C(C)N=C(C(=O)[O-])C=C43)C(=O)N2)C([*])=C1CC([NH3+])C(=O)[O-]
- 7-[(2S)-2-amino-2-carboxylatoethyl]-5-hydroxy-2H-1,4-benzothiazine-3-carboxylate (MNXM818596; metacycM:CPD-20263), C12H11N2O5S, charge -1, SMILES [NH3+][C@@H](CC1=CC(O)=C2N=C(C(=O)[O-])CSC2=C1)C(=O)[O-]
- 8-[(2S)-2-amino-2-carboxylatoethyl]-5-hydroxy-2H-1,4-benzothiazine-3-carboxylate (MNXM818597; metacycM:CPD-20264), C12H11N2O5S, charge -1, SMILES [NH3+][C@@H](CC1=CC=C(O)C2=C1SCC(C(=O)[O-])=N2)C(=O)[O-]

The same reaction in each source database:
- ModelSEED rxn41262: 8-[(2S)-2-amino-2-carboxylatoethyl]-5-hydroxy-2H-1,4-benzothiazine-3-carboxylate + 7-[(2S)-2-amino-2-carboxylatoethyl]-5-hydroxy-2H-1,4-benzothiazine-3-carboxylate = pheomelanin
